COX9 (SGD:S000002225)
Organism: Saccharomyces cerevisiae S288C
Type: Gene Ontology causal activity model

Annotated activities:
- COX9 acts in mitochondrial electron transport, cytochrome c to oxygen [PMID 1331058]
Other statements:
- COX9 (contributes to cytochrome-c oxidase activity) [PMID 1331058]
- COX9 (located in mitochondrion) [PMID 24769239]
- COX9 (part of respiratory chain complex IV) [PMID 1331058]